ZNF385B: innate immunity interactions
Curated in InnateDB. Organism: Homo sapiens.

- BMI1 physically associates with ZNF385B (physical association). coimmunoprecipitation, epithelial cell, prostate gland, PMID 24457600